Paths to stemness: building the ultimate antitumour T cell
Paths to stemness: building the ultimate antitumour T cell. Luca Gattinoni, et al. Nat Rev Cancer. 2012 Oct;12(10):671-684. PMC6352980, F2

Self-renewal and differentiation are tightly balanced by opposing signals received from cell surface receptors. Self-renewal is promoted by WNT ligand binding to Frizzled–low-density lipoprotein receptor related protein 5 (LRP5) or LRP6 complexes or by ligand engagement of receptor complexes signalling through signal transducer and activator of transcription 3 (STAT3), including receptors containing the GP130 subunit or the interleukin-21 (IL-21) receptor. Activation of these signalling pathways leads to the transcription of target genes that favour self-renewal and that withhold differentiation, including STAT3 and Kruppel-like factor (KLF) family members and inhibitor of DNA binding (ID) proteins. Conversely, pro-mitotic cytokines such as IL-2 and growth factors can drive cellular differentiation by triggering the PI3K–AKT–mTOR pathway, as well as the RAS–RAF–MAPK pathway. The pro-differentiating influence of the RAS–RAF–MAPK pathway can be counteracted by SMAD signalling that is induced by transforming growth factor-β (TGFβ) or bone morphogenetic protein (BMP) family members through the induction of dual specificity phosphatase 9 (DUSP9) and the E protein regulators, ID molecules. Finally, activation of the Hippo pathways through a poorly characterized ligand–receptor interaction causes inactivation of Yes-associated protein (YAP), resulting in enhanced cellular differentiation. Between these self-renewal and pro-differentiation pathways exists a significant amount of crosstalk such that the net influence of each pathway is finely balanced and tuned. The dashed arrows indicate translocation into the nucleus. APC, adenomatous polyposis coli; CK1α, casein kinase 1, alpha 1; eIF4E, eukaryotic translation initiation factor 4E; FOXO, forkhead box O; GSK3β, glycogen synthase 3β; JAK, janus kinase; LATS, large tumour suppressor; LIF, leukaemia inhibitory factor; MOB, MOB kinase activator 1; MST, mammalian sterile-20-like kinases; p70S6K, p70 ribosomal protein S6 kinase 1; SAV1, salvador homologue 1; SHP2, SH2 domain-containing protein tyrosine phosphatase-2; TCF, T cell factor; TEAD, TEA domain family member; TSC, tuberous sclerosis.

Automatic matches of the figure's words to Homo sapiens gene names (unchecked): IL24, LIF, BMP4, LRP5, LRP6, STAT3, SMAD2, SMAD1, APC, GSK3B, CTNNB1, TSC2, SAV1, MST1, MTOR, SMAD4, LATS1, LATS2, KLF2, TCF3, KLF4, DUSP9, ID3, ID1
